FASL+FAS+FADD complex

Organism: Homo sapiens

Reactions it takes part in
FASL+FAS complex + FAS-associated death domain protein => FASL+FAS+FADD complex
FASL+FAS+FADD complex + Caspase-8 => [FASL+FAS+FADD complex:Caspase-8]
FASL+FAS+FADD complex + Caspase-10 => [FASL+FAS+FADD complex:Caspase-10]
[FASL+FAS+FADD complex:Caspase-8] + [FASL+FAS+FADD complex:Caspase-10] => via Death Receptors in the presence of ligand

Subunits
Tumor necrosis factor ligand superfamily member 6 (FASLG, UniProt P48023). Cytokine that binds to TNFRSF6/FAS, a receptor that transduces the apoptotic signal into cells (PubMed:26334989, PubMed:9228058). Involved in cytotoxic T-cell-mediated apoptosis, natural killer cell-mediated apoptosis and in T-cell development (PubMed:9228058, PubMed:7528780, PubMed:9427603). Initiates fratricidal/suicidal activation-induced cell death (AICD) in antigen-activated T-cells contributing to the termination of immune responses (By similarity). TNFRSF6/FAS-mediated apoptosis has also a role in the induction of peripheral tolerance (By similarity). Binds to TNFRSF6B/DcR3, a decoy receptor that blocks apoptosis (PubMed:27806260).
Tumor necrosis factor receptor superfamily member 6 (FAS, UniProt P25445). Receptor for TNFSF6/FASLG. The adapter molecule FADD recruits caspase-8 to the activated receptor. The resulting death-inducing signaling complex (DISC) performs caspase-8 proteolytic activation which initiates the subsequent cascade of caspases (aspartate-specific cysteine proteases) mediating apoptosis. FAS-mediated apoptosis may have a role in the induction of peripheral tolerance, in the antigen-stimulated suicide of mature T-cells, or both. The secreted isoforms 2 to 6 block apoptosis (in vitro).
FAS-associated death domain protein (FADD, UniProt Q13158). Apoptotic adaptor molecule that recruits caspase-8 or caspase-10 to the activated Fas (CD95) or TNFR-1 receptors. The resulting aggregate called the death-inducing signaling complex (DISC) performs caspase-8 proteolytic activation. Active caspase-8 initiates the subsequent cascade of caspases mediating apoptosis. Involved in interferon-mediated antiviral immune response, playing a role in the positive regulation of interferon signaling.